A KEGG ortholog group

Functional classification
* KEGG Orthology (KO) > Brite Hierarchies > Protein families: signaling and cellular processes > Cilium and associated proteins
* Enzymes > 3. Hydrolases > 3.2  Glycosylases > 3.2.1  Glycosidases, i.e. enzymes that hydrolyse O- and S-glycosyl compounds > 3.2.1.17  this ortholog
* Cilium and associated proteins > Motile cilia and associated proteins > Sperm associated proteins

The ortholog described above: lysozyme
KEGG ortholog K25707
Symbol: LYZL
EC: 3.2.1.17

Genes in model organisms
* Homo sapiens (human): LYZL2, SPACA5, LYZL6, SPACA5B, LYZL1
* Mus musculus (house mouse): Spaca5, Lyzl1, Lyzl6
* Rattus norvegicus (rat): Lyzl6, Spaca5, Lyzl1
* Danio rerio (zebrafish): lyz

Cross-references
* GO: 0003796
* CAZy: GH22

References
* Zhang K et al. Molecular cloning and characterization of three novel lysozyme-like genes, predominantly expressed in the male reproductive system of humans, belonging to the c-type lysozyme/alpha-lactalbumin family. Biol Reprod 73:1064-71 (2005) doi:10.1095/biolreprod.105.041889
* Huang P et al. LYZL6, an acidic, bacteriolytic, human sperm-related protein, plays a role in fertilization. PLoS One 12:e0171452 (2017) doi:10.1371/journal.pone.0171452
* Zhang XY et al. Expression profile of SPACA5/Spaca5 in spermatogenesis and transitional cell carcinoma of the bladder. Oncol Lett 12:3731-3738 (2016) doi:10.3892/ol.2016.5164
